asic1c (ZFIN:ZDB-GENE-040513-3)
GO-CAM causal activity model. Organism: Danio rerio.

Annotated activities:
- asic1c has ligand-gated sodium channel activity [direct assay: PMID 14970195]
- asic1c has monoatomic cation channel activity [physical interaction: PMID 17686779]
Other statements:
- asic1c (located in plasma membrane) [physical interaction: PMID 17686779]